Organism: Enterobacteriales
Source: RegPrecise 3
Regulator type: Transcription factor
Regulation mode: repressor
Genomes: Salmonella typhimurium LT2 (5 genes); Yersinia pestis KIM (1 genes); Erwinia carotovora subsp. atroseptica SCRI1043 (7 genes); Klebsiella pneumoniae subsp. pneumoniae MGH 78578 (5 genes); Citrobacter koseri ATCC BAA-895 (5 genes); Serratia proteamaculans 568 (2 genes); Enterobacter sp. 638 (5 genes); Edwardsiella tarda EIB202 (5 genes); Escherichia coli str. K-12 substr. MG1655 (7 genes); Proteus mirabilis HI4320 (7 genes); Erwinia amylovora ATCC 49946 (5 genes)
Most common sites: TGTTAGAATACTAACA, TGATAGAATCACACCA, TGTTGCCCTACTGACA, TGTTAGAATATTAACA, TGTAATTTAAATAACA, TGTTATGATTATCACA

Regulated gene orthologs, most conserved first:
- deoC (deoxyribose-phosphate aldolase): 9 of 11 genomes (STM4567, ECA0727, KPN_04837, CKO_03410, Ent638_0541, ETAE_0486, b4381, PMI2416, EAM_0615)
- deoA (thymidine phosphorylase): 9 of 11 genomes (STM4568, ECA0728, KPN_04838, CKO_03409, Ent638_0542, ETAE_0487, b4382, PMI2415, EAM_0616)
- deoB (phosphopentomutase): 9 of 11 genomes (STM4569, ECA0729, KPN_04839, CKO_03408, Ent638_0543, ETAE_0488, b4383, PMI2414, EAM_0617)
- deoD (purine-nucleoside phosphorylase): 8 of 11 genomes (ECA0730, KPN_04840, CKO_03407, Ent638_0544, ETAE_0489, b4384, PMI2413, EAM_0618)
- nupG (nucleoside transporter, MFS family): 5 of 11 genomes (STM3113, KPN_03396, CKO_04339, Ent638_3369, b2964)
- tsx (nucleoside-specific channel-forming protein): 4 of 11 genomes (STM0413, ECA3796, b0411, EAM_2589)
- deoC2 (deoxyribose-phosphate aldolase): 4 of 11 genomes (y2860, ECA2684, Spro_1632, PMI3512)
- deoR (transcriptional repressor for deoxyribose operon): 3 of 11 genomes (ECA2685, Spro_1631, PMI3511)
- nupC (nucleoside transporter, NUP family): 3 of 11 genomes (ETAE_1141, b2393, PMI1822)

Regulog: DeoR - Enterobacteriales
Biological process: Deoxyribonucleoside utilization
Regulator family: DeoR
